GCD14 (SGD:S000003661)
Organism: Saccharomyces cerevisiae S288C
Type: Gene Ontology causal activity model

Annotated activities:
- GCD14 acts in tRNA methylation [direct assay: PMID 10779558]
Other statements:
- GCD14 (contributes to tRNA (adenine(58)-N1)-methyltransferase activity) [direct assay: PMID 10779558]
- GCD14 (located in nucleus) [direct assay: PMID 9851972]
- GCD14 (part of tRNA (m1A) methyltransferase complex) [physical interaction: PMID 10779558]
- tRNA (adenine(58)-N1)-methyltransferase activity
- tRNA (m1A) methyltransferase complex